8-bromoadenosine-3',5'-cyclic monophosphorothioate
Rattus norvegicus, Comparative Toxicogenomics Database, MeSH C105593

Interactions in context:
- 8-bromoadenosine-3',5'-cyclic monophosphorothioate results in decreased phosphorylation of and results in decreased activity of XDH protein (PMID 11278616)
